The biosynthetic pathway of ganoderic acids
Increased production of ganoderic acids by overexpression of homologous farnesyl diphosphate synthase and kinetic modeling of ganoderic acid production in Ganoderma lucidum. Yu Fei, et al. Microb Cell Fact. 2019;18:115. PMC6599323, F1

Candidate Homo sapiens genes, from OCR of the figure and alias matching: FES
